A mathematical model (Homo sapiens)

68. Regulation_of_PRKDC_on_PRKDC_using_Phosphorylation (phosphorylation): NonActive_PRKDC => Active_PRKDC
   catalyst: Active_PRKDC
69. Regulation_of_MDC1_on_TP53BP1_using_Physical Interaction (conformational transition): NonActive_TP53BP1 => Active_TP53BP1
   catalyst: Active_MDC1
70. Regulation_of_DNA2_on_Damage processing_using_Other: Damage processing => Damage processing
   catalyst: Active_DNA2
71. Regulation_of_BLM_on_Damage processing_using_Dephosphorylation (dephosphorylation): Damage processing => Damage processing
   catalyst: Active_BLM
72. Regulation_of_ATM_on_SMC1A_using_Phosphorylation (phosphorylation): NonActive_SMC1A => Active_SMC1A
   catalyst: Active_ATM
73. Regulation_of_911-complex_on_POLB_using_Physical Interaction (conformational transition): NonActive_POLB => Active_POLB
   catalyst: Active_911
74. Regulation_of_ssDNA-RPA_on_RAD17_using_Physical Interaction (conformational transition): NonActive_RAD17 => Active_RAD17
   catalyst: Active_single stranded DNA
75. Regulation_of_AURKA_on_TP53_using_Phosphorylation (phosphorylation): NonActive_TP53 => Active_TP53
   inhibitor: Active_AURKA
76. Regulation_of_TP53BP1_on_TP53_using_Physical Interaction (conformational transition): NonActive_TP53 => Active_TP53
   catalyst: Active_TP53BP1
77. Regulation_of_Gamma H2AX - MDC1_on_RNF8_using_Physical Interaction (conformational transition): NonActive_RNF8 => Active_RNF8
   catalyst: Active_Gamma H2AX - MDC1
78. Regulation_of_MDC1_on_RNF8_using_Indirect: NonActive_RNF8 => Active_RNF8
   catalyst: Active_MDC1
79. Regulation_of_RPA1_on_FEN1_using_Physical Interaction (conformational transition): NonActive_FEN1 => Active_FEN1
   catalyst: Active_RPA1
80. Regulation_of_Gamma H2AX - MDC1_on_NBN_using_Physical Interaction (conformational transition): NonActive_NBN => Active_NBN
   catalyst: Active_Gamma H2AX - MDC1
81. Regulation_of_CDK5_on_ATM_using_Phosphorylation (phosphorylation): NonActive_ATM => Active_ATM
   catalyst: Active_CDK5
82. Regulation_of_DNA-PK_on_NHEJ secondary complex_using_Phosphorylation (phosphorylation): NonActive_NHEJ secondary complex => Active_NHEJ secondary complex
   catalyst: Active_DNA-PK
83. Regulation_of_DCLRE1C_on_NHEJ secondary complex_using_Phosphorylation (phosphorylation): NonActive_NHEJ secondary complex => Active_NHEJ secondary complex
   catalyst: Active_DCLRE1C
84. Regulation_of_ACTL6A_on_ATM_using_Acetylation: NonActive_ATM => Active_ATM
   catalyst: Active_ACTL6A
85. Regulation_of_RAD51_on_RAD52_using_Physical Interaction (conformational transition): NonActive_RAD52 => Active_RAD52
   catalyst: Active_RAD51
86. Regulation_of_FANC(A-B-C-E-F-G-L-M)_on_FANCD2_using_Ubiquitination (ubiquitination): NonActive_FANCD2 => Active_FANCD2
   catalyst: Active_FANC(A-B-C-E-F-G-L-M)
87. Regulation_of_IR_on_DSB_using_Other: Double Strand Break => Double Strand Break
   catalyst: Ionising Radiation
88. Regulation_of_USP1_on_FANCD2_using_Deubiqitination: NonActive_FANCD2 => Active_FANCD2
   inhibitor: Active_USP1
89. Regulation_of_FANC(A-B-C-E-F-G-L-M)_on_FANCI_using_Ubiquitination (ubiquitination): NonActive_FANCI => Active_FANCI
   catalyst: Active_FANC(A-B-C-E-F-G-L-M)
90. Regulation_of_CycB-Cdc2_on_BRCA2_using_Phosphorylation (phosphorylation): NonActive_BRCA2 => Active_BRCA2
   inhibitor: Active_CyclinB-Cdc2 (CDK1)- M-phase-promoting factor (MPF)
91. Regulation_of_CycA-Cdk2_on_BRCA2_using_Phosphorylation (phosphorylation): NonActive_BRCA2 => Active_BRCA2
   inhibitor: Active_CycA-Cdk2
92. Regulation_of_DNA-PK_on_TRIM28_using_Phosphorylation (phosphorylation): NonActive_TRIM28 => Active_TRIM28
   inhibitor: Active_DNA-PK
93. Regulation_of_XRCC4_on_PNKP_using_Other: NonActive_PNKP => Active_PNKP
   catalyst: Active_XRCC4
94. Regulation_of_RNF40_on_RNF20_using_Physical Interaction (conformational transition): NonActive_RNF20 => Active_RNF20
   catalyst: Active_RNF40
95. Regulation_of_RNF20_on_RNF40_using_Physical Interaction (conformational transition): NonActive_RNF40 => Active_RNF40
   catalyst: Active_RNF20
96. Regulation_of_PALB2_on_BRCA2_using_Physical Interaction (conformational transition): NonActive_BRCA2 => Active_BRCA2
   catalyst: Active_PALB2
97. Regulation_of_TP53BP1_on_HDAC4_using_Physical Interaction (conformational transition): NonActive_HDAC4 => Active_HDAC4
   catalyst: Active_TP53BP1
98. Regulation_of_H2AFX_on_MCPH1_using_Physical Interaction (conformational transition): NonActive_MCPH1 => Active_MCPH1
   catalyst: Active_H2AFX
99. Regulation_of_EME1_on_Damage processing_using_Other: Damage processing => Damage processing
   catalyst: Active_EME1
100. Regulation_of_POLL_on_Damage processing_using_Other: Damage processing => Damage processing
   catalyst: Active_POLL
101. Regulation_of_ATR_on_911-complex_using_Phosphorylation (phosphorylation): NonActive_911 => Active_911
   catalyst: Active_ATR
102. Regulation_of_MDM2_on_KAT5_using_Physical Interaction (conformational transition): NonActive_KAT5 => Active_KAT5
   inhibitor: Active_MDM2
103. Regulation_of_KAT5_on_ATM_using_Acetylation: NonActive_ATM => Active_ATM
   catalyst: Active_KAT5
104. Regulation_of_POLM_on_Damage processing_using_Other: Damage processing => Damage processing
   catalyst: Active_POLM
105. Regulation_of_ATM_on_FANCD2_using_Phosphorylation (phosphorylation): NonActive_FANCD2 => Active_FANCD2
   catalyst: Active_ATM
106. Regulation_of_MRN_on_ATM_using_Physical Interaction (conformational transition): NonActive_ATM => Active_ATM
   catalyst: Active_MRE11-RAD50-NBS1
107. Regulation_of_XRCC1_on_PNKP_using_Physical Interaction (conformational transition): NonActive_PNKP => Active_PNKP
   catalyst: Active_XRCC1
108. Regulation_of_XRCC5_on_PRKDC_using_Physical Interaction (conformational transition): NonActive_PRKDC => Active_PRKDC
   catalyst: Active_XRCC5
109. Regulation_of_ATM_on_DCLRE1C_using_Phosphorylation (phosphorylation): NonActive_DCLRE1C => Active_DCLRE1C
   catalyst: Active_ATM
110. Regulation_of_KAT5_on_PRKDC_using_Acetylation: NonActive_PRKDC => Active_PRKDC
   catalyst: Active_KAT5
111. Regulation_of_ATR_on_UIMC1_using_Phosphorylation (phosphorylation): NonActive_UIMC1 => Active_UIMC1
   catalyst: Active_ATR
112. Regulation_of_CK2_on_CDC25C_using_Phosphorylation (phosphorylation): NonActive_CDC25C => Active_CDC25C
   inhibitor: Active_Caseine Kinase 2
113. Regulation_of_CHEK2_on_BRCA1_using_Phosphorylation (phosphorylation): NonActive_BRCA1 => Active_BRCA1
   catalyst: Active_CHEK2
114. Regulation_of_RAD17_on_911-complex_using_Physical Interaction (conformational transition): NonActive_911 => Active_911
   catalyst: Active_RAD17
115. Regulation_of_ATM_on_RAD17_using_Phosphorylation (phosphorylation): NonActive_RAD17 => Active_RAD17
   catalyst: Active_ATM
116. Regulation_of_WRN_on_DNA Polymerase delta tetramer_using_Physical Interaction (conformational transition): NonActive_DNA Polymerase delta tetramer [nucleoplasm] => Active_DNA Polymerase delta tetramer [nucleoplasm]
   catalyst: Active_WRN
117. Regulation_of_ATM_on_EXO1_using_Phosphorylation (phosphorylation): NonActive_EXO1 => Active_EXO1
   inhibitor: Active_ATM
118. Regulation_of_PCNA_on_DNA Polymerase delta tetramer_using_Physical Interaction (conformational transition): NonActive_DNA Polymerase delta tetramer [nucleoplasm] => Active_DNA Polymerase delta tetramer [nucleoplasm]
   catalyst: Active_PCNA
119. Regulation_of_RBBP8_on_MRN_using_Physical Interaction (conformational transition): NonActive_MRE11-RAD50-NBS1 => Active_MRE11-RAD50-NBS1
   catalyst: Active_RBBP8
120. Regulation_of_DNA Polymerase delta tetramer_on_Damage processing_using_Other: Damage processing => Damage processing
   catalyst: Active_DNA Polymerase delta tetramer [nucleoplasm]
121. Regulation_of_MRN_on_RECQL5_using_Physical Interaction (conformational transition): NonActive_RECQL5 => Active_RECQL5
   catalyst: Active_MRE11-RAD50-NBS1
122. Regulation_of_MRN_on_RBBP8_using_Physical Interaction (conformational transition): NonActive_RBBP8 => Active_RBBP8
   catalyst: Active_MRE11-RAD50-NBS1
123. Regulation_of_RPA1_on_BRIP1_using_Physical Interaction (conformational transition): NonActive_BRIP1 => Active_BRIP1
   catalyst: Active_RPA1
124. Regulation_of_ATM_on_TRIM28_using_Phosphorylation (phosphorylation): NonActive_TRIM28 => Active_TRIM28
   inhibitor: Active_ATM
125. Regulation_of_BAZ1B_on_H2AFX_using_Phosphorylation (phosphorylation): NonActive_H2AFX => Active_H2AFX
   catalyst: Active_BAZ1B
126. Regulation_of_Gamma H2AX - MDC1_on_NuA4_using_Physical Interaction (conformational transition): NonActive_NuA4/Tip60 HAT complex => Active_NuA4/Tip60 HAT complex
   catalyst: Active_Gamma H2AX - MDC1
127. Regulation_of_MDM2_on_TP53_using_Physical Interaction (conformational transition): NonActive_TP53 => Active_TP53
   inhibitor: Active_MDM2
128. Regulation_of_CK2_on_TP53_using_Phosphorylation (phosphorylation): NonActive_TP53 => Active_TP53
   catalyst: Active_Caseine Kinase 2
129. Regulation_of_EXO1_on_Damage processing_using_Other: Damage processing => Damage processing
   catalyst: Active_EXO1
130. Regulation_of_HTATIP-UBE2N_on_H2AFX_using_Acetylation: NonActive_H2AFX => Active_H2AFX
   catalyst: Active_HTATIP(KAT5)-UBE2N(UBC13)
131. Regulation_of_ATM_on_BRCA1_using_Phosphorylation (phosphorylation): NonActive_BRCA1 => Active_BRCA1
   catalyst: Active_ATM
132. Regulation_of_ATM_on_TP53_using_Phosphorylation (phosphorylation): NonActive_TP53 => Active_TP53
   catalyst: Active_ATM
133. Regulation_of_Ku heterodimer (Ku-70-ku-80)_on_XRCC4_using_Physical Interaction (conformational transition): NonActive_XRCC4 => Active_XRCC4
   catalyst: Active_Ku heterodimer (Ku-70-ku-80) XRCC6-XRCC5
134. Regulation_of_ssDNA_on_RAD52_using_Physical Interaction (conformational transition): NonActive_RAD52 => Active_RAD52
   catalyst: Single Stranded DNA
135. Regulation_of_Ku heterodimer (Ku-70-ku-80)_on_PRKDC_using_Physical Interaction (conformational transition): NonActive_PRKDC => Active_PRKDC
   catalyst: Active_Ku heterodimer (Ku-70-ku-80) XRCC6-XRCC5
136. Regulation_of_DSB_on_ssDNA_using_Indirect: Single Stranded DNA => Single Stranded DNA
   catalyst: Double Strand Break
137. Regulation_of_RPA1_on_ATR-ATRIP_using_Physical Interaction (conformational transition): NonActive_ATR-ATRIP [nucleoplasm] => Active_ATR-ATRIP [nucleoplasm]
   catalyst: Active_RPA1
138. Regulation_of_PRMT1_on_MRE11A_using_Methylation: NonActive_MRE11A => Active_MRE11A
   catalyst: Active_PRMT1
139. Regulation_of_Gamma H2AX - MDC1_on_BLM_using_Other: NonActive_BLM => Active_BLM
   catalyst: Active_Gamma H2AX - MDC1
140. Regulation_of_DSB_on_Ku heterodimer (Ku-70-ku-80)_using_Physical Interaction (conformational transition): NonActive_Ku heterodimer (Ku-70-ku-80) XRCC6-XRCC5 => Active_Ku heterodimer (Ku-70-ku-80) XRCC6-XRCC5
   catalyst: Double Strand Break
141. Regulation_of_H2AFX_on_TP53BP1_using_Physical Interaction (conformational transition): NonActive_TP53BP1 => Active_TP53BP1
   catalyst: Active_H2AFX
142. Regulation_of_PRKDC_on_UPF1_using_Phosphorylation (phosphorylation): NonActive_UPF1 => Active_UPF1
   inhibitor: Active_PRKDC
143. Regulation_of_ATM_on_SMC3_using_Phosphorylation (phosphorylation): NonActive_SMC3 => Active_SMC3
   catalyst: Active_ATM
144. Regulation_of_RAD52_on_RAD51_using_Physical Interaction (conformational transition): NonActive_RAD51 => Active_RAD51
   catalyst: Active_RAD52
145. Regulation_of_ATM_on_UPF1_using_Phosphorylation (phosphorylation): NonActive_UPF1 => Active_UPF1
   inhibitor: Active_ATM
146. Regulation_of_ATM_on_OBFC2B_using_Phosphorylation (phosphorylation): NonActive_OBFC2B => Active_OBFC2B
   catalyst: Active_ATM
147. Regulation_of_CHEK1_on_CDC25C_using_Phosphorylation (phosphorylation): NonActive_CDC25C => Active_CDC25C
   inhibitor: Active_CHEK1
148. Regulation_of_CHEK2_on_CDC25C_using_Phosphorylation (phosphorylation): NonActive_CDC25C => Active_CDC25C
   inhibitor: Active_CHEK2
149. Regulation_of_ATM_on_DNA-PK_using_Phosphorylation (phosphorylation): NonActive_DNA-PK => Active_DNA-PK
   catalyst: Active_ATM
150. Regulation_of_ATR_on_BRCA1_using_Phosphorylation (phosphorylation): NonActive_BRCA1 => Active_BRCA1
   catalyst: Active_ATR
151. Regulation_of_ATR_on_CHEK1_using_Phosphorylation (phosphorylation): NonActive_CHEK1 => Active_CHEK1
   catalyst: Active_ATR
152. Regulation_of_PRKDC_on_HERC2_using_Phosphorylation (phosphorylation): NonActive_HERC2 => Active_HERC2
   catalyst: Active_PRKDC
153. Regulation_of_WRN_on_RAD52_using_Physical Interaction (conformational transition): NonActive_RAD52 => Active_RAD52
   catalyst: Active_WRN
154. Regulation_of_SWI/SNF_on_TP53_using_Other: NonActive_TP53 => Active_TP53
   catalyst: Active_SWI/SNF
155. Regulation_of_TOPBP1_on_CDC45_using_Physical Interaction (conformational transition): NonActive_CDC45 => Active_CDC45
   catalyst: Active_TOPBP1
156. Regulation_of_BRCA1_on_RBBP8_using_Ubiquitination (ubiquitination): NonActive_RBBP8 => Active_RBBP8
   catalyst: Active_BRCA1
157. Regulation_of_RECQL5_on_RAD51_using_Physical Interaction (conformational transition): NonActive_RAD51 => Active_RAD51
   inhibitor: Active_RECQL5
158. Regulation_of_BARD1_on_BRCA1_using_Physical Interaction (conformational transition): NonActive_BRCA1 => Active_BRCA1
   catalyst: Active_BARD1
159. Regulation_of_UBE2D3_on_BRCA1_using_Physical Interaction (conformational transition): NonActive_BRCA1 => Active_BRCA1
   catalyst: Active_UBE2D3
160. Regulation_of_ATM_on_CHEK2_using_Phosphorylation (phosphorylation): NonActive_CHEK2 => Active_CHEK2
   catalyst: Active_ATM
161. Regulation_of_Ku heterodimer (Ku-70-ku-80)_on_WRN_using_Physical Interaction (conformational transition): NonActive_WRN => Active_WRN
   catalyst: Active_Ku heterodimer (Ku-70-ku-80) XRCC6-XRCC5
162. Regulation_of_PML_on_TOPBP1_using_Physical Interaction (conformational transition): NonActive_TOPBP1 => Active_TOPBP1
   catalyst: Active_PML
163. Regulation_of_ATM_on_TOPBP1_using_Phosphorylation (phosphorylation): NonActive_TOPBP1 => Active_TOPBP1
   catalyst: Active_ATM
164. Regulation_of_KAT5_on_HIST2H3C_using_Acetylation: NonActive_HIST2H3C => Active_HIST2H3C
   catalyst: Active_KAT5
165. Regulation_of_KAT5_on_HIST1H3A_using_Acetylation: NonActive_HIST1H3A => Active_HIST1H3A
   catalyst: Active_KAT5
166. Regulation_of_KAT5_on_HIST1H3B_using_Acetylation: NonActive_HIST1H3B => Active_HIST1H3B
   catalyst: Active_KAT5
167. Regulation_of_KAT5_on_HIST1H3C_using_Acetylation: NonActive_HIST1H3C => Active_HIST1H3C
   catalyst: Active_KAT5
168. Regulation_of_KAT5_on_HIST1H2AD_using_Acetylation: NonActive_HIST1H2AD => Active_HIST1H2AD
   catalyst: Active_KAT5
169. Regulation_of_KAT5_on_HIST1H3E_using_Acetylation: NonActive_HIST1H3E => Active_HIST1H3E
   catalyst: Active_KAT5
170. Regulation_of_KAT5_on_HIST1H3F_using_Acetylation: NonActive_HIST1H3F => Active_HIST1H3F
   catalyst: Active_KAT5
171. Regulation_of_KAT5_on_HIST1H3G_using_Acetylation: NonActive_HIST1H3G => Active_HIST1H3G
   catalyst: Active_KAT5
172. Regulation_of_KAT5_on_HIST1H3H_using_Acetylation: NonActive_HIST1H3H => Active_HIST1H3H
   catalyst: Active_KAT5
173. Regulation_of_KAT5_on_HIST1H3I_using_Acetylation: NonActive_HIST1H3I => Active_HIST1H3I
   catalyst: Active_KAT5
174. Regulation_of_KAT5_on_HIST1H3J_using_Acetylation: NonActive_HIST1H3J => Active_HIST1H3J
   catalyst: Active_KAT5
175. Regulation_of_KAT5_on_H3F3A_using_Acetylation: NonActive_H3F3A => Active_H3F3A
   catalyst: Active_KAT5
176. Regulation_of_KAT5_on_H3F3B_using_Acetylation: NonActive_H3F3B => Active_H3F3B
   catalyst: Active_KAT5
177. Regulation_of_KAT5_on_HIST2H3A_using_Acetylation: NonActive_HIST2H3A => Active_HIST2H3A
   catalyst: Active_KAT5
178. Regulation_of_KAT5_on_HIST2H3D_using_Acetylation: NonActive_HIST2H3D => Active_HIST2H3D
   catalyst: Active_KAT5
179. Regulation_of_KAT5_on_H2AFY_using_Acetylation: NonActive_H2AFY => Active_H2AFY
   catalyst: Active_KAT5
180. Regulation_of_KAT5_on_H2AFX_using_Acetylation: NonActive_H2AFX => Active_H2AFX
   catalyst: Active_KAT5
181. Regulation_of_KAT5_on_HIST1H2AA_using_Acetylation: NonActive_HIST1H2AA => Active_HIST1H2AA
   catalyst: Active_KAT5
182. Regulation_of_KAT5_on_H2AFZ_using_Acetylation: NonActive_H2AFZ => Active_H2AFZ
   catalyst: Active_KAT5
183. Regulation_of_KAT5_on_H2AFB1_using_Acetylation: NonActive_H2AFB1 => Active_H2AFB1
   catalyst: Active_KAT5
184. Regulation_of_KAT5_on_H2AFB2_using_Acetylation: NonActive_H2AFB2 => Active_H2AFB2
   catalyst: Active_KAT5
185. Regulation_of_KAT5_on_H2AFY2_using_Acetylation: NonActive_H2AFY2 => Active_H2AFY2
   catalyst: Active_KAT5
186. Regulation_of_KAT5_on_H2AFB3_using_Acetylation: NonActive_H2AFB3 => Active_H2AFB3
   catalyst: Active_KAT5
187. Regulation_of_KAT5_on_H2AFJ_using_Acetylation: NonActive_H2AFJ => Active_H2AFJ
   catalyst: Active_KAT5
188. Regulation_of_KAT5_on_H2AFV_using_Acetylation: NonActive_H2AFV => Active_H2AFV
   catalyst: Active_KAT5
189. Regulation_of_KAT5_on_HIST4H4_using_Acetylation: NonActive_HIST4H4 => Active_HIST4H4
   catalyst: Active_KAT5
190. Regulation_of_KAT5_on_HIST1H4F_using_Acetylation: NonActive_HIST1H4F => Active_HIST1H4F
   catalyst: Active_KAT5
191. Regulation_of_KAT5_on_HIST1H4A_using_Acetylation: NonActive_HIST1H4A => Active_HIST1H4A
   catalyst: Active_KAT5
192. Regulation_of_KAT5_on_HIST1H4B_using_Acetylation: NonActive_HIST1H4B => Active_HIST1H4B
   catalyst: Active_KAT5
193. Regulation_of_KAT5_on_HIST1H4C_using_Acetylation: NonActive_HIST1H4C => Active_HIST1H4C
   catalyst: Active_KAT5
194. Regulation_of_KAT5_on_HIST1H4D_using_Acetylation: NonActive_HIST1H4D => Active_HIST1H4D
   catalyst: Active_KAT5
195. Regulation_of_KAT5_on_HIST1H4E_using_Acetylation: NonActive_HIST1H4E => Active_HIST1H4E
   catalyst: Active_KAT5
196. Regulation_of_KAT5_on_HIST1H4H_using_Acetylation: NonActive_HIST1H4H => Active_HIST1H4H
   catalyst: Active_KAT5
197. Regulation_of_KAT5_on_HIST1H4I_using_Acetylation: NonActive_HIST1H4I => Active_HIST1H4I
   catalyst: Active_KAT5
198. Regulation_of_KAT5_on_HIST1H4J_using_Acetylation: NonActive_HIST1H4J => Active_HIST1H4J
   catalyst: Active_KAT5
199. Regulation_of_KAT5_on_HIST1H4K_using_Acetylation: NonActive_HIST1H4K => Active_HIST1H4K
   catalyst: Active_KAT5
200. Regulation_of_KAT5_on_HIST1H4L_using_Acetylation: NonActive_HIST1H4L => Active_HIST1H4L
   catalyst: Active_KAT5
201. Regulation_of_KAT5_on_HIST2H4A_using_Acetylation: NonActive_HIST2H4A => Active_HIST2H4A
   catalyst: Active_KAT5
202. Regulation_of_KAT5_on_HIST2H4B_using_Acetylation: NonActive_HIST2H4B => Active_HIST2H4B
   catalyst: Active_KAT5
203. Regulation_of_RNF8_on_H2AFY_using_Ubiquitination (ubiquitination): NonActive_H2AFY => Active_H2AFY
   catalyst: Active_RNF8
204. Regulation_of_RNF8_on_H2AFX_using_Ubiquitination (ubiquitination): NonActive_H2AFX => Active_H2AFX
   catalyst: Active_RNF8
205. Regulation_of_RNF8_on_HIST1H2AA_using_Ubiquitination (ubiquitination): NonActive_HIST1H2AA => Active_HIST1H2AA
   catalyst: Active_RNF8
206. Regulation_of_RNF8_on_H2AFZ_using_Ubiquitination (ubiquitination): NonActive_H2AFZ => Active_H2AFZ
   catalyst: Active_RNF8
207. Regulation_of_RNF8_on_H2AFB1_using_Ubiquitination (ubiquitination): NonActive_H2AFB1 => Active_H2AFB1
   catalyst: Active_RNF8
208. Regulation_of_RNF8_on_H2AFB2_using_Ubiquitination (ubiquitination): NonActive_H2AFB2 => Active_H2AFB2
   catalyst: Active_RNF8
209. Regulation_of_RNF8_on_H2AFY2_using_Ubiquitination (ubiquitination): NonActive_H2AFY2 => Active_H2AFY2
   catalyst: Active_RNF8
210. Regulation_of_RNF8_on_H2AFB3_using_Ubiquitination (ubiquitination): NonActive_H2AFB3 => Active_H2AFB3
   catalyst: Active_RNF8
211. Regulation_of_RNF8_on_H2AFJ_using_Ubiquitination (ubiquitination): NonActive_H2AFJ => Active_H2AFJ
   catalyst: Active_RNF8
212. Regulation_of_RNF8_on_H2AFV_using_Ubiquitination (ubiquitination): NonActive_H2AFV => Active_H2AFV
   catalyst: Active_RNF8
213. Regulation_of_RNF168_on_H2AFY_using_Ubiquitination (ubiquitination): NonActive_H2AFY => Active_H2AFY
   catalyst: Active_RNF168
214. Regulation_of_RNF168_on_H2AFX_using_Ubiquitination (ubiquitination): NonActive_H2AFX => Active_H2AFX
   catalyst: Active_RNF168
215. Regulation_of_RNF168_on_HIST1H2AA_using_Ubiquitination (ubiquitination): NonActive_HIST1H2AA => Active_HIST1H2AA
   catalyst: Active_RNF168
216. Regulation_of_RNF168_on_H2AFZ_using_Ubiquitination (ubiquitination): NonActive_H2AFZ => Active_H2AFZ
   catalyst: Active_RNF168
217. Regulation_of_RNF168_on_H2AFB1_using_Ubiquitination (ubiquitination): NonActive_H2AFB1 => Active_H2AFB1
   catalyst: Active_RNF168
218. Regulation_of_RNF168_on_H2AFB2_using_Ubiquitination (ubiquitination): NonActive_H2AFB2 => Active_H2AFB2
   catalyst: Active_RNF168
219. Regulation_of_RNF168_on_H2AFY2_using_Ubiquitination (ubiquitination): NonActive_H2AFY2 => Active_H2AFY2
   catalyst: Active_RNF168
220. Regulation_of_RNF168_on_H2AFB3_using_Ubiquitination (ubiquitination): NonActive_H2AFB3 => Active_H2AFB3
   catalyst: Active_RNF168
221. Regulation_of_RNF168_on_H2AFJ_using_Ubiquitination (ubiquitination): NonActive_H2AFJ => Active_H2AFJ
   catalyst: Active_RNF168
222. Regulation_of_RNF168_on_H2AFV_using_Ubiquitination (ubiquitination): NonActive_H2AFV => Active_H2AFV
   catalyst: Active_RNF168
223. Regulation_of_PADI4_on_HIST4H4_using_Dephosphorylation (dephosphorylation): NonActive_HIST4H4 => Active_HIST4H4
   inhibitor: Active_PADI4

This is Response to DSB (SPIKE map).

Organism: Homo sapiens

DNA double-strand breaks (DSBs) arise in cells from and exogenous and endogenous attacks on the DNA backbone. Ionizing radiation (IR)] is the main exogenous cause of DSB. Proper repair of DSBs is critical and essential for maintaining genomic integrity and stability. Eukaryotic organisms have evolved multi-potent and efficient mechanisms to repair DSBs that are divided primarily into two types of pathways: nonhomologous end joining (NHEJ) and homologous recombination (HR). The DSB repair pathways appear to compete for DSBs, but the balance between them might depend on the cell types and during different cell cycle phases of a single cell type. The selection and regulation of the DSB repair pathway involved the regulated expression and phosphorylation of repair proteins, and the availability of homologous repair templates. In order to enable a better accessibility of the repair factors to the damaged DNA, the surrounding chromatin is modified. The histone modifications includes specific phosphorylations, acetylations, ubiquitinations, and methylations, (and the reversed of these modifications), and exchange of specific histone variants, during and following the complementation of the repair process. While most DSB repair proteins appear to function exclusively in NHEJ or HR, a number of proteins influence both pathways, including the MRN ( MRE11-RAD50-NBS1) complex, BRCA1, histone H2AX, PARP-1, RAD18, DNA-dependent protein kinase catalytic subunit (DNA-PKcs), and ATM.. DNA-PKcs plays a role in mammalian NHEJ, but it also influences HR through a complex regulatory network that may involve crosstalk with ATM, and the regulation of at least 12 proteins involved in HR that are phosphorylated by DNA-PKcs and/or ATM. (part 2 of 3)